Uridylate kinase (pyrH, PA3654); also called UK, Uridine monophosphate kinase, UMP kinase, UMPK

Organism: Pseudomonas aeruginosa PAO1
Location: Cytoplasm.
General function: Involved in cellular amino acid biosynthetic process
Specific function: Catalyzes the reversible phosphorylation of UMP to UDP, with ATP as the most efficient phosphate donor

Reactions
Uridine 5'-monophosphate + Adenosine triphosphate => Adenosine diphosphate + Uridine 5'-diphosphate + ADP

Metabolites
Adenosine triphosphate; ADP; Uridine 5'-diphosphate; Uridine 5'-monophosphate

Gene Ontology
Component: cell part; cytoplasm; intracellular part
Function: catalytic activity; phosphotransferase activity, phosphate group as acceptor; transferase activity; transferase activity, transferring phosphorus-containing groups; UMP kinase activity; uridylate kinase activity
Process: cellular amino acid and derivative metabolic process; cellular amino acid biosynthetic process; cellular amino acid metabolic process; cellular metabolic process; cellular nitrogen compound metabolic process; metabolic process; nitrogen compound metabolic process; nucleobase, nucleoside and nucleotide metabolic process; nucleobase, nucleoside, nucleotide and nucleic acid metabolic process; nucleoside phosphate metabolic process; nucleotide metabolic process; pyrimidine nucleotide biosynthetic process; pyrimidine nucleotide metabolic process